One subsystem of Plata2010_P_falciparum_iTH366 (BioModels MODEL1007060000), a genome-scale metabolic model of Plasmodium falciparum: 9 reactions and 5 genes.

1. dimethylallyltranstransferase, EC 2.5.1.1
   Dimethylallyl diphosphate + Isopentenyl diphosphate => Geranyl diphosphate + Diphosphate_HO7P2  (cytosol)
   Genes: PF11_0295

2. geranyltranstransferase, EC 2.5.1.10
   Geranyl diphosphate + Isopentenyl diphosphate => Farnesyl diphosphate + Diphosphate_HO7P2  (cytosol)
   Genes: PF11_0295

3. farnesyltranstransferase, EC 2.5.1.29
   Farnesyl diphosphate + Isopentenyl diphosphate => Geranylgeranyl diphosphate + Diphosphate_HO7P2  (cytosol)
   Genes: PF11_0483

4. inorganic_diphosphatase, EC 3.6.1.1
   H2O_H2O + Diphosphate_HO7P2 => H_H + 2 Phosphate_HO4P  (cytosol)
   Genes: (PF14_0541) or (PFC0710w)

5. Undecaprenyl diphosphate synthase, EC 2.5.1, 2.5.1.31, 2.5.1.
   Farnesyl diphosphate + 8 Isopentenyl diphosphate => 8 Diphosphate_HO7P2 + Undecaprenyl diphosphate  (cytosol)

6. Octaprenyl pyrophosphate synthase, EC 2.5.1.90
   Farnesyl diphosphate + 5 Isopentenyl diphosphate => all trans Octaprenyl diphosphate + 5 Diphosphate_HO7P2  (cytosol)

7. trans-pentaprenyltranstransferase, EC 2.5.1.33
   Isopentenyl diphosphate + all trans Pentaprenyl diphosphate => all trans Hexaprenyl diphosphate + Diphosphate_HO7P2  (mitochondria)
   Genes: PFB0130w

8. trans-hexaprenyltranstransferase, EC 2.5.1.30
   all trans Hexaprenyl diphosphate + Isopentenyl diphosphate => all trans Heptaprenyl diphosphate + Diphosphate_HO7P2  (mitochondria)
   Genes: PFB0130w

9. inorganic_diphosphatase, EC 3.6.1.1
   H2O_H2O + Inorganic triphosphate => H_H + Phosphate_HO4P + Diphosphate_HO7P2  (cytosol)
   Genes: (PF14_0541) or (PFC0710w)

Genes: PF11_0483, PF11_0295, PFB0130w, PF14_0541, PFC0710w

Subsystem: Lipids TerpenoidMetabolism